L-arginine biosynthesis in Brachyspira hyodysenteriae (strain ATCC 49526 / WA1)

Class: Amino-acid biosynthesis

Sub-pathway: L-arginine from L-ornithine and carbamoyl phosphate
Step 2 of 3: Argininosuccinate synthase, gene argG (BHWA1_01491), UniProt C0R1H5, EC 6.3.4.5
  L-citrulline + L-aspartate + ATP = 2-(N(omega)-L-arginino)succinate + AMP + diphosphate + H(+) [RHEA:10932]
  Location: Cytoplasm
  Evidence for the pathway: by sequence model

Sub-pathway: N(2)-acetyl-L-ornithine from L-glutamate
Step 2 of 4: Acetylglutamate kinase, gene argB (BHWA1_00541), UniProt C0QYU9, EC 2.7.2.8
  N-acetyl-L-glutamate + ATP = N-acetyl-L-glutamyl 5-phosphate + ADP [RHEA:14629]
  Location: Cytoplasm
  Evidence for the pathway: by sequence model
Step 3 of 4: N-acetyl-gamma-glutamyl-phosphate reductase, gene argC (BHWA1_00539), UniProt C0QYU7, EC 1.2.1.38
  N-acetyl-L-glutamate 5-semialdehyde + phosphate + NADP(+) = N-acetyl-L-glutamyl 5-phosphate + NADPH + H(+) [RHEA:21588]
  Location: Cytoplasm
  Evidence for the pathway: by sequence model
